Pathway figure: Signaling cascades for YAP/TAZ regulation
Paper: Mechanoregulation and pathology of YAP/TAZ via Hippo and non-Hippo mechanisms. Oleg Dobrokhotov, et al. Clin Transl Med. 2018;7:23. PMC6087706, Fig. 2
Automatic matches of the figure's words to Homo sapiens gene names (unchecked): SAV1, CDH1, MST1, CTNNB1, MOB1A, MOB1B, LATS1, LATS2, SRC, LIMD1, TEAD1, TEAD2, TEAD4, TEAD3

Caption: Overview of signaling cascades for YAP/TAZ regulation. Hippo pathway- (blue), FA- (pink) and AJ-mediated (yellow) regulations of YAP/TAZ are shown. See the main text for details
